# Pyruvate kinase (UniProt Q16715, HMDBP08961)

Organism: Homo sapiens
General function: Involved in magnesium ion binding
Specific function: ATP + pyruvate = ADP + phosphoenolpyruvate
Domains: PK (PF00224), PK_C (PF02887)

## Associated metabolites
Potassium

## Gene Ontology
Function: cation binding; pyruvate kinase activity; potassium ion binding; alkali metal ion binding; magnesium ion binding; ion binding; metal ion binding; binding; catalytic activity; transferase activity; transferase activity, transferring phosphorus-containing groups; kinase activity
Process: hexose metabolic process; glucose metabolic process; glucose catabolic process; glycolysis; monosaccharide metabolic process; alcohol metabolic process; metabolic process; small molecule metabolic process

## References
PMID 9522120